Dync1li2 (dynein, cytoplasmic 1 light intermediate chain 2)
Rattus norvegicus, PhosphoSitePlus regulatory sites

Protein type: Motility/polarity/chemotaxis
UniProt: Q62698

Modified sites with a known effect (1):
- S194 phosphorylation: PEEGCQGsPQRRGPL | domain DLIC | process: cell cycle regulation; cytoskeletal reorganization | PMID 32467330
